Data on one enzyme class from the literature (BRENDA) (part 2 of 4)

Fink, B.E.; Gavai, A.V.; Tokarski, J.S.; Goyal, B.; Misra, R.; Xiao, H.; Kimball, S.D.; Han, W.; Norris, D.; Spires, T.E.; You, D.; Gottardis, M.M.; Lorenzi, M.V.; Vite, G.D. Identification of a novel series of tetrahydrodibenzazocines as inhibitors of 17beta-hydroxysteroid dehydrogenase type 3 (2006), Bioorg. Med. Chem. Lett., 16, 1532-1536.
Organisms: Homo sapiens
IC50: 0.00000002 mM for 5-acetyl-8-phenyl-5,6,11,12-tetrahydrodibenzo[b,f]azocine (IC50: 0.02 nM); 0.00000002 mM for 1-[4-(5-acetyl-2-chloro-5,6,11,12-tetrahydrodibenzo[b,f]azocin-8-yl)phenyl]ethanone (IC50: 0.02 nM); 0.0000007 mM for methyl 4-(5-acetyl-2-chloro-5,6,11,12-tetrahydrodibenzo[b,f]azocin-8-yl)benzoate (IC50: 0.7 nM); 0.0000009 mM for [4-(5-acetyl-2-chloro-5,6,11,12-tetrahydrodibenzo[b,f]azocin-8-yl)phenyl]methanol (IC50: 0.9 nM); 0.000002 mM for 5-acetyl-2-chloro-8-(4-methoxyphenyl)-5,6,11,12-tetrahydrodibenzo[b,f]azocine (IC50: 2 nM); 0.000002 mM for methyl [4-(5-acetyl-2-chloro-5,6,11,12-tetrahydrodibenzo[b,f]azocin-8-yl)phenyl]amidosulfite (IC50: 2 nM); 0.000003 mM for 5-acetyl-2-chloro-8-(2-methoxyphenyl)-5,6,11,12-tetrahydrodibenzo[b,f]azocine (IC50: 3 nM); 0.000003 mM for 3-(5-acetyl-2-chloro-5,6,11,12-tetrahydrodibenzo[b,f]azocin-8-yl)benzonitrile (IC50: 3 nM); 0.000003 mM for 2-(5-acetyl-2-chloro-5,6,11,12-tetrahydrodibenzo[b,f]azocin-8-yl)benzonitrile (IC50: 3 nM); 0.000004 mM for 5-acetyl-2-chloro-8-phenyl-5,6,11,12-tetrahydrodibenzo[b,f]azocine (IC50: 4 nM); 0.000005 mM for 4-(5-acetyl-2-chloro-5,6,11,12-tetrahydrodibenzo[b,f]azocin-8-yl)benzonitrile (IC50: 5 nM); 0.000007 mM for 5-acetyl-9-bromo-5,6,11,12-tetrahydrodibenzo[b,f]azocine (IC50: 7 nM); 0.000008 mM for 5-acetyl-N-cyclohexyl-5,6,11,12-tetrahydrodibenzo[b,f]azocin-9-amine (IC50: 8 nM); 0.000008 mM for 5-acetyl-2-chloro-8-(3-methoxyphenyl)-5,6,11,12-tetrahydrodibenzo[b,f]azocine (IC50: 8 nM); 0.000009 mM for 5-acetyl-8-bromo-5,6,11,12-tetrahydrodibenzo[b,f]azocine (IC50: 9 nM); 0.00001 mM for 12-acetyl-2,3-dichloro-11,12-dihydro-6H-dibenzo[b,f][1,4]thiazocine (IC50: 0.00001 mM); 0.000025 mM for 4-(5-acetyl-2-chloro-5,6,11,12-tetrahydrodibenzo[b,f]azocin-8-yl)-N-methylbenzamide (IC50: 25 nM); 0.00003 mM for 12-acetyl-2-chloro-11,12-dihydro-6H-dibenzo[b,f][1,4]thiazocine (IC50: 0.00003 mM); 0.00004 mM for methyl 4-(5-acetyl-2-chloro-5,6,11,12-tetrahydrodibenzo[b,f]azocin-8-yl)benzoate (IC50: 0.00004 mM); 0.00004 mM for methyl 3-(5-acetyl-2-chloro-5,6,11,12-tetrahydrodibenzo[b,f]azocin-8-yl)benzoate (IC50: 0.00004 mM); 0.00005 mM for 5-acetyl-3-chloro-5,6,11,12-tetrahydrodibenzo[b,f]azocine (IC50: 0.00005 mM); 0.00007 mM for 5-acetyl-2-chloro-5,6,11,12-tetrahydrodibenzo[b,f]azocine (IC50: 0.00007 mM); 0.00009 mM for 12-acetyl-3-fluoro-11,12-dihydro-6H-dibenzo[b,f][1,4]thiazocine (IC50: 0.00009 mM); 0.00009 mM for tetrahydrodibenzazocine (IC50: 0.00009 mM); 0.0001 mM for 12-acetyl-3-chloro-11,12-dihydro-6H-dibenzo[b,f][1,4]thiazocine (IC50: 0.00010 mM); 0.00014 mM for methyl [3-(5-acetyl-2-chloro-5,6,11,12-tetrahydrodibenzo[b,f]azocin-8-yl)phenyl]amidosulfite (IC50: 0.00014 mM); 0.00016 mM for N-(5-acetyl-5,6,11,12-tetrahydrodibenzo[b,f]azocin-9-yl)benzamide (IC50: 0.00016 mM); 0.00024 mM for 1-[4-(5-acetyl-2-chloro-5,6,11,12-tetrahydrodibenzo[b,f]azocin-8-yl)phenyl]methanamine (IC50: 0.00024 mM); 0.00024 mM for 5-acetyl-2-chloro-5,6-dihydrodibenzo[b,f]azocine (IC50: 0.00024 mM); 0.00025 mM for 12-acetyl-3-bromo-11,12-dihydro-6H-dibenzo[b,f][1,4]thiazocine (IC50: 0.00025 mM); 0.00028 mM for 9-bromo-11,12-dihydrodibenzo[b,f]azocine-5(6H)-carboxamide (IC50: 0.00028 mM); 0.00029 mM for 1-[4-(5-acetyl-2-chloro-5,6,11,12-tetrahydrodibenzo[b,f]azocin-8-yl)phenyl]methanamine (IC50: 0.00029 mM); 0.00032 mM for 9-bromo-5-butanoyl-5,6,11,12-tetrahydrodibenzo[b,f]azocine (IC50: 0.00032 mM); 0.0004 mM for dibenzothiazocine (IC50: 0.0004 mM); 0.00049 mM for 5-acetyl-5,6,11,12-tetrahydrodibenzo[b,f]azocin-9-amine (IC50: 0.00049 mM); 0.00076 mM for 12-acetyl-3,4-dichloro-11,12-dihydro-6H-dibenzo[b,f][1,4]thiazocine (IC50: 0.00076 mM); 0.001 mM for 12-acetyl-3-methyl-11,12-dihydro-6H-dibenzo[b,f][1,4]thiazocine (IC50: 0.001 mM); 0.001 mM for 9-bromo-5-ethyl-5,6,11,12-tetrahydrodibenzo[b,f]azocine (IC50: 0.001 mM); 0.001 mM for 5-acetyl-5,6,11,12-tetrahydrodibenzo[b,f]azocine-9-carboxamide (IC50: 0.001 mM); 0.0021 mM for 12-acetyl-3-methoxy-11,12-dihydro-6H-dibenzo[b,f][1,4]thiazocine (IC50: 0.0021 mM)
IC50: 0.00281 mM for 12-acetyl-2-(trifluoromethyl)-11,12-dihydro-6H-dibenzo[b,f][1,4]thiazocine (IC50: 0.00281 mM); 0.00297 mM for 1-(11,12-dihydro-6H-dibenzo[b,f]oxocin-12-yl)ethanone (IC50: 0.00297 mM); 0.00474 mM for 1-(5,6,11,12-tetrahydrodibenzo[b,f]azocin-12-yl)ethanone (IC50: 0.00474 mM); 0.0049 mM for 12-acetyl-11,12-dihydro-6H-dibenzo[b,f][1,4]thiazocin-3-ol (IC50: 0.0049 mM); 0.01 mM for methyl 12-acetyl-11,12-dihydro-6H-dibenzo[b,f][1,4]thiazocine-3-sulfinate (IC50: 0.01 mM); 0.0115 mM for 12-acetyl-1-chloro-11,12-dihydro-6H-dibenzo[b,f][1,4]thiazocine (IC50: 0.0115 mM)
Source tissue: adrenal gland; gonad

Degtyar, V.G.; Babkina, T.V.; Kazantseva, I.A.; Morozov, A.P.; Trapeznikova, M.F.; Kushlinskii, N.E. Reductase activity of 17beta-hydroxysteroid oxidoreductase in prostatic tumors of different histological structure (2005), Bull. Exp. Biol. Med., 139, 715-717.
Organisms: Homo sapiens
Natural substrates and products: androst-4-ene-3,17-dione + NADPH -> testosterone + NADP+; androstane-3,17-dione + NADPH -> dihydrotestosterone + NADP+; activity of the enzyme is associated with the mechanism of prostatic regulation by androgens after castration, which is important in prostate cancer
Cofactors: NADPH
Specific activity: determination of serum and tumor tissue concentrations of steroids in prostate cancer patients, overview
Source tissue: prostate cancer cell (cancer and bening hyperplasia, protstaic intraepithelial neoplasia, enzyme distribution, overview)

Ulrih, N.P.; Lanisnik Rizner, T. Conformational stability of 17 beta-hydroxysteroid dehydrogenase from the fungus Cochliobolus lunatus (2006), FEBS J., 273, 3927-3937.
Organisms: Curvularia lunata
Substrates and products: 4-estrene-17beta-ol-3-one + NADP+ <=> 4-estrene-3,17-dione + NADPH
Cofactors: NADP+; NADPH (binding of the coenzyme NADPH to the enzyme causes local structural changes that do not significantly affect the thermal stability of this protein)
Metals and ions: NaCl (addition of a neutral electrolyte, such as NaCl, shields repulsion interactions in the highly positively charged enzyme at pH 2.0, effects on the secondary structure by increasing NaCl concentrations at pH 2.0 and 25°C, overview)
Subunits: dimer (secondary structure analysis at 25°C and different pH values)
pH optimum: 7-8
pH range: 7-9
Temperature optimum: 25 °C (assay at)
pH stability: 2 (25°C, 150300 mM NaCl, formation of soluble aggregates enriched in alpha-helical and beta-sheet structures, the soluble aggregates start to precipitate at higher temperatures and NaCl concentrations); 7-9 (the native dimeric enzyme is thermally stable up to 40°C in this pH range)
Thermal stability: binding of the coenzyme NADPH to the enzyme causes local structural changes that do not significantly affect the thermal stability of this protein; 60 °C (enzyme oligomers are resistant to temperatures up to 60°C)
Stability: unfolding through 0.4 M guanidine hydrochloride; unfolding through 1.2 M urea

Zhou, L.Y.; Wang, D.S.; Senthilkumaran, B.; Yoshikuni, M.; Shibata, Y.; Kobayashi, T.; Sudhakumari, C.C.; Nagahama, Y. Cloning, expression and characterization of three types of 17beta-hydroxysteroid dehydrogenases from the Nile tilapia, Oreochromis niloticus (2005), J. Mol. Endocrinol., 35, 103-116.
Organisms: Oreochromis niloticus
Natural substrates and products: the enzyme plays a role in gonadal steroidogenesis
Substrates and products: androstenedione + NADPH + H+ <=> testosterone + NADP+ (isozymes 17beta-HSD1 and 17beta-HSD8)
Cofactors: NADP+; NADPH
Source tissue: brain (isozyme 17beta-HSD8); gill (isozyme 17beta-HSD8); gonad (isozyme 17beta-HSD8); heart (isozyme 17beta-HSD8); intestine (isozyme 17beta-HSD8); kidney (isozyme 17beta-HSD8); liver (isozyme 17beta-HSD8); three tissue-specific isozymes, 17beta-HSD1 and 17beta-HSD8; muscle (isozyme 17beta-HSD8); ovary (isozyme 17beta-HSD1, predominantly)
pH optimum: 7.4 (assay at)
Temperature optimum: 37 °C (assay at)
Cloning: isozyme DNA and amino acid sequence determination and analysis, tissue-specific expression and phylogenetic analysis, expression of tissue-specific isozymes 17beta-HSD1 and 17beta-HSD8 in Escherichia coli and in HEK-293 cells

Lukacik, P.; Kavanagh, K.L.; Oppermann, U. Structure and function of human 17beta-hydroxysteroid dehydrogenases (2006), Mol. Cell. Endocrinol., 248, 61-71.
Organisms: Homo sapiens
Natural substrates and products: 4-androstene-3,17-dione + NADPH + H+ <=> testosterone + NADP+ (isozymes 17beta-HSD3 and 17beta-HSD5); 5-androstenedione + NADPH <=> 5alpha-dihydrotestosterone + NADP+ (isozyme 17beta-HSD3); the isozyme 17beta-HSD3 is a critical determinant in steroid hormone biosynthesis
Substrates and products: isozyme 17beta-HSD5 also shows 3alpha- and 20alpha-hydroxysteroid dehydrogenase, dihydrodiol dehydrogenase, and prostaglandin synthase activities
Cofactors: NADPH (dependent on)
Localisation: endoplasmic reticulum (the hydrophobic 17beta-HSD3 is membrane-bound through an N-terminal transmembrane domain)
Source tissue: adrenal gland (isozyme 17beta-HSD5); gonad (isozymes 17beta-HSD3 and 17beta-HSD5); liver (isozyme 17beta-HSD5); prostate gland (isozyme 17beta-HSD5); testis (high expression level of isozyme 17beta-HSD5)

Chapman, J.C.; Polanco, J.R.; Min, S.; Michael, S.D. Mitochondrial 3 beta-hydroxysteroid dehydrogenase (HSD) is essential for the synthesis of progesterone by corpora lutea: an hypothesis (2005), Reprod. Biol. Endocrinol., 3, 11.
Organisms: Mus musculus
Natural substrates and products: pregnenolone + NAD+ -> progesterone + NADH + H+ (the mitochondrial enzyme is essential for the synthesis of progesterone by corpora lutea, overview)
Substrates and products: pregnenolone + NAD+ -> progesterone + NADH + H+
Cofactors: NAD+
Localisation: microsome; mitochondrion; the enzyme is distributed between microsomes and mitochondria, the HSD activity in microsomes is predominant throughout the follicular phase of the estrous cycle, the enzyme activity is increased in pregnant mice uteri including embryos, overview
Source tissue: corpus luteum; ovary; uterus (taken from 10-20 days pregnant mice for enzyme extraction including the embryo)
pH optimum: 7.4 (assay at)
Temperature optimum: 37 °C (assay at)
Purification: native enzyme partially from ovaries and pregnant uteri including embryos by subcellular fractionation of minced homogenates

Aizawa, K.; Iemitsu, M.; Maeda, S.; Jesmin, S.; Otsuki, T.; Mowa, C.N.; Miyauchi, T.; Mesaki, N. Expression of steroidogenic enzymes and synthesis of sex steroid hormones from DHEA in skeletal muscle of rats (2007), Am. J. Physiol., 292, E577-E584.
Organisms: Rattus norvegicus
Source tissue: muscle fibre cultured muscle cell; skeletal muscle
Organism: ten 10-week-old Sprague-Dawley

Arukwe, A.; Nordtug, T.; Kortner, T.M.; Mortensen, A.S.; Brakstad, O.G. Modulation of steroidogenesis and xenobiotic biotransformation responses in zebrafish (Danio rerio) exposed to water-soluble fraction of crude oil (2008), Environ. Res., 107, 362-370.
Organisms: Danio rerio
Source tissue: culture condition (exposure of the fish to water-soluble fraction of crude oil produces an apparent concentration-specific increase of 3beta-hydroxysteroid dehydrogenase)

Prisco, M.; Liguoro, A.; Ricchiari, L.; Del Giudice, G.; Angelini, F.; Andreuccetti, P. Immunolocalization of 3beta-HSD and 17beta-HSD in the testis of the spotted ray Torpedo marmorata (2008), Gen. Comp. Endocrinol., 155, 157-163.
Organisms: Torpedo marmorata
Source tissue: Leydig cell; no actiovity in Sertoli cells; testis

Chen, G.; Bourneuf, E.; Marklund, S.; Zamaratskaia, G.; Madej, A.; Lundstroem, K. Gene expression of 3beta-hydroxysteroid dehydrogenase and 17beta-hydroxysteroid dehydrogenase in relation to androstenone, testosterone, and estrone sulphate in gonadally intact male and castrated pigs (2007), J. Anim. Sci., 85, 2457-2463.
Organisms: Sus scrofa
Source tissue: liver (male pigs with high androstenone concentrations in fat have low 3betaHSD gene expression in liver and testis. Immunocastrated and surgically castrated male pigs shows significant increase of 3betaHSD expression. Fat androstenone is negatively correlated with liver 3betaHSD gene expression. The mRNA expression is generally much greater from the 3betaHSD than from the 17betaHSD gene); testis (male pigs with high androstenone concentrations in fat have low 3betaHSD gene expression in liver and testis. Immunocastrated and surgically castrated male pigs shows significant increase of 3betaHSD expression. The mRNA expression is generally much greater from the 3betaHSD than from the 17betaHSD gene)

Luu-The, V.; Ferraris, C.; Duche, D.; Belanger, P.; Leclaire, J.; Labrie, F. Steroid metabolism and profile of steroidogenic gene expression in Episkin: high similarity with human epidermis (2007), J. Steroid Biochem. Mol. Biol., 107, 30-36.
Organisms: Homo sapiens
Source tissue: epidermis (EpiskinTM is a cultured human epidermis. 17beta-hydroxysteroid dehydrogenase and 3alpha-hydroxysteroid dehdyrogenase activities are present at moderate levels in EpiskinTM, while 3beta-hydroxysteroid dehdyrogenase activity is low)

Herl, V.; Frankenstein, J.; Meitinger, N.; Mueller-Uri, F.; Kreis, W. Delta5-3beta-hydroxysteroid dehydrogenase (3betaHSD) from Digitalis lanata. Heterologous expression and characterisation of the recombinant enzyme (2007), Planta Med., 73, 704-710.
Organisms: Digitalis lanata
Substrates and products: 4-androsten-17beta-ol-3-one + NAD(P)+ -> 4-androstene-3,17-dione + NAD(P)H + H+ (17keto function is reduced. NADP+ is 3-5times less effective than NAD+); 5-androsten-3beta-ol-17-one + NAD(P)+ -> 5-androstene-3,17-dione + NAD(P)H + H+ (NADP+ is 3-5times less effective than NAD+); 5-pregnen-3beta-ol-20-one + NAD(P)+ -> 5-pregnene-3,20-dione + NAD(P)H + H+ (NADP+ is 3-5times less effective than NAD+); 5alpha-pregnan-3beta-ol-20-one + NAD(P)+ <=> 5alpha-pregnan-3,20-dione + NAD(P)H + H+ (NADP+ and NADPH are 3-5times less effective than NAD+ and NADH); 5alpha-pregnan-3beta-ol-20-one + NAD+ <=> 5alpha-pregnane-3,20-dione + NADH + H+; 5alpha-pregnane-3,20-dione + NADH + H+ <=> 5alpha-pregnan-3beta-ol-20-one + NAD+; 5beta-pregnan-3,20-dione + NAD(P)H + H+ -> 3beta-hydroxy-5beta-pregnan-20-one + NAD(P)+ (NADP+ is 3-5times less effective than NAD+); 5beta-pregnan-3beta-ol-20-one + NAD(P)+ <=> 5-pregnan-3,20-dione + NAD(P)H + H+ (NADP+ and NADPH are 3-5times less effective than NAD+ and NADH)
KM: 0.09 mM for 5-pregnen-3beta-ol-20-one (50°C, pH 7.8); 0.106 mM for 5alpha-pregnan-3,20-dione (50°C, pH 7.8); 0.116 mM for 5alpha-pregnan-3beta-ol-20-one (50°C, pH 7.8); 0.26 mM for NAD+ (50°C, pH 7.8); 0.314 mM for 5beta-Pregnan-3beta-ol-20-one (50°C, pH 7.8); 0.642 mM for NADH (50°C, pH 7.8); 0.642 mM for 5-androsten-3beta-ol-17-one (50°C, pH 7.8); 1.725 mM for 5beta-pregnan-3,20-dione (50°C, pH 7.8)
Source tissue: leaf
Subunits: x * 28561, calculated from sequence
Molecular weight: 28561 Da (x * 28561, calculated from sequence)
pH optimum: 8.5 (20 mM Tris-HCl)
Temperature optimum: 55 °C
pI: 6.5 (isoelectric focusing, pH-range: 3-9)
Cloning: cDNA is functionally expressed as a His-tagged fusion protein in Escherichia coli

Parthasarathy, C.; Balasubramanian, K. Assessment of in vitro effects of metyrapone on Leydig cell steroidogenesis (2008), Steroids, 73, 328-338.
Organisms: Rattus norvegicus
Source tissue: Leydig cell 3beta- and 17beta-hydroxysteroid dehydrogenase are not altered in metyrapone-treated cells

Hunter, A.C.; Coyle, E.; Morse, F.; Dedi, C.; Dodd, H.T.; Koussoroplis, S.J. Transformation of 5-ene steroids by the fungus Aspergillus tamarii KITA: Mixed molecular fate in lactonization and hydroxylation pathways with identification of a putative 3beta-hydroxy-steroid dehydrogenase/DELTA(5)-DELTA(4) isomerase pathway (2008), Biochim. Biophys. Acta, 1791, 110-117.
Organisms: Aspergillus tamarii, Aspergillus tamarii KITA
Substrates and products: 3beta-hydroxy-16alpha,17alpha-epoxypregn-5-en-20-one + NAD(P)+ -> ? [Aspergillus tamarii, Aspergillus tamarii KITA]; dehydroepiandrosterone + NAD(P)+ -> androst-5-en-3,17-dione + NAD(P)H + H+ [Aspergillus tamarii, Aspergillus tamarii KITA]; pregnenolone + NAD(P)+ -> progesterone + NAD(P)H + H+ [Aspergillus tamarii, Aspergillus tamarii KITA]
Cofactors: NAD(P)H [Aspergillus tamarii]

Higo, S.; Hojo, Y.; Ishii, H.; Kominami, T.; Nakajima, K.; Poirier, D.; Kimoto, T.; Kawato, S. Comparison of sex-steroid synthesis between neonatal and adult rat hippocampus (2009), Biochem. Biophys. Res. Commun., 385, 62-66.
Organisms: Rattus norvegicus
Substrates and products: androstenediol + NAD(P)H + H+ -> testosterone + NAD(P)+ (reaction catalysed by 3beta-HSD (type 1)); androstenedione + NAD(P)H + H+ -> testosterone + NAD(P)+ (reaction catalysed by 17beta-HSD (type 1 and 3)); dehydroepiandrosterone + NAD(P)H + H+ -> androstenediol + NAD(P)+ (reaction catalysed by 17beta-HSD (type 1 and 3)); estrone + NAD(P)H + H+ -> estradiol + NAD(P)+ (reaction catalysed by 17beta-HSD (type 1 and 3))
Cofactors: NADPH
Source tissue: hippocampus (the relative expression level of 17beta- or 3beta-hydroxysteroid dehydrogenase is approximately 1.3-1.5fold higher at the neonatal than at the adult stage)

Bruzzone, F.; Rego, J.L.; Luu-The, V.; Pelletier, G.; Vallarino, M.; Vaudry, H. Immunohistochemical localization and biological activity of 3beta-hydroxysteroid dehydrogenase and 5alpha-reductase in the brain of the frog, Rana esculenta, during development (2010), J. Chem. Neuroanat., 39, 35-50.
Organisms: Pelophylax lessonae
Substrates and products: 17alpha-hydroxypregnenolone + NAD(P)+ -> 17alpha-hydroxy-pregn-5-en-3,20-dione + NAD(P)H + H+; dehydroepiandrosterone + NAD(P)+ -> androst-5-en-3,17-dione + NAD(P)H + H+; pregnenolone + NAD(P)+ -> progesterone + NAD(P)H + H+
Cofactors: NAD(P)H
Source tissue: brain

Senthilkumaran, B.; Sudhakumari, C.C.; Wang, D.S.; Sreenivasulu, G.; Kobayashi, T.; Kobayashi, H.K.; Yoshikuni, M.; Nagahama, Y. Novel 3beta-hydroxysteroid dehydrogenases from gonads of the Nile tilapia: phylogenetic significance and expression during reproductive cycle (2009), Mol. Cell. Endocrinol., 299, 146-152.
Organisms: Oreochromis niloticus
Substrates and products: 17beta-hydroxy-5beta-androstane-3-one + NAD(P)H + H+ -> testosterone + NAD(P)+; pregnenolone + NAD(P)+ -> progesterone + NAD(P)H + H+
Cofactors: NAD(P)H
Source tissue: gonad
Cloning: expressed in COS-7 cells

Chura, J.C.; Ryu, H.S.; Simard, M.; Poirier, D.; Tremblay, Y.; Brooker, D.C.; Blomquist, C.H.; Argenta, P.A. Steroid-converting enzymes in human ovarian carcinomas (2009), Mol. Cell. Endocrinol., 301, 51-58.
Organisms: Homo sapiens
Substrates and products: dehydroepiandrosterone + NADPH + H+ -> androst-5-ene-3beta,17beta-diol + NADP+
Cofactors: NADPH
Source tissue: epithelial ovarian cancer cell

Nashev, L.G.; Schuster, D.; Laggner, C.; Sodha, S.; Langer, T.; Wolber, G.; Odermatt, A. The UV-filter benzophenone-1 inhibits 17beta-hydroxysteroid dehydrogenase type 3: Virtual screening as a strategy to identify potential endocrine disrupting chemicals (2010), Biochem. Pharmacol., 79, 1189-1199.
Organisms: Homo sapiens, Mus musculus, Rattus norvegicus
Substrates and products: 4-androstene-3,17-dione + NADPH + H+ -> testosterone + NADP+ [Homo sapiens]
Inhibitors (-): (2,4-dihydroxyphenyl)-phenylmethanone (remaining 17beta HSD3 activity: 1.1%) [Homo sapiens]; (2,4-dihydroxyphenyl)-phenylmethanone ((2,4-dihydroxyphenyl)-phenylmethanone leads to inhibition of testosterone synthesis in freshly isolated mouse and rat testis tissue) [Mus musculus, Rattus norvegicus]; 12-acetyl-11,12-dihydro-2-(trifluoromethyl)-6H-dibenzo(b,f)(1,4)thiazocine [Homo sapiens]; 12-acetyl-11,12-dihydro-6H-dibenzo(b,f)(1,4)thiazocine [Homo sapiens]; 2,2',4,4'-tetrahydroxybenzophenone (remaining 17beta HSD3 activity: 47%) [Homo sapiens]; 2,5-dioxo-3-(2-propyn-1-yl)-3-pyrrolidinecarboxylic acid 2,3,3-triphenyl-2-propen-1-yl-ester [Homo sapiens]; 2-((3-chloro-4-hydroxybenzoyl)amino)-N-(2-(2-methoxyphenyl)ethyl)-5-phenoxy-benzamide [Homo sapiens]; 2-(5-acetyl-2-chloro-5,6,11,12-tetrahydrodibenzo(b,f)azocin-8-yl)-benzoic acid methyl ester [Homo sapiens]; 3-benzylidene camphor (remaining 17beta HSD3 activity: 56%) [Homo sapiens]; 3alpha-butyl-3-hydroxy-5alpha-androstan-17-one [Homo sapiens]; 4-methylbenzylidene camphor (remaining 17beta HSD3 activity: 33%) [Homo sapiens]; 5-acetyl-2-chloro-5,6-dihydro-dibenzo(b,f)azocine [Homo sapiens]; 5-acetyl-5,6,11,12-tetrahydro-dibenzo(b,f)(1,4)diazocine [Homo sapiens]; androsterone [Homo sapiens]; N-(((3,5)-3-hydroxy-17-oxoandrostan-3-yl)methyl)-N-(tricyclo(3.3.1.13.7)dec-2-ylmethyl)butanamide [Homo sapiens]
IC50: 0.00000002 mM for 2-(5-acetyl-2-chloro-5,6,11,12-tetrahydrodibenzo(b,f)azocin-8-yl)-benzoic acid methyl ester (pH and temperature not specified in the publication) [Homo sapiens]; 0.000035 mM for N-(((3,5)-3-hydroxy-17-oxoandrostan-3-yl)methyl)-N-(tricyclo(3.3.1.13.7)dec-2-ylmethyl)butanamide (pH and temperature not specified in the publication) [Homo sapiens]; 0.00006 mM for 2-((3-chloro-4-hydroxybenzoyl)amino)-N-(2-(2-methoxyphenyl)ethyl)-5-phenoxy-benzamide (pH and temperature not specified in the publication) [Homo sapiens]; 0.000116 mM for 3alpha-butyl-3-hydroxy-5alpha-androstan-17-one (pH and temperature not specified in the publication) [Homo sapiens]; 0.000182 mM for androsterone (pH and temperature not specified in the publication) [Homo sapiens]; 0.00024 mM for 5-acetyl-2-chloro-5,6-dihydro-dibenzo(b,f)azocine (pH and temperature not specified in the publication) [Homo sapiens]; 0.0004 mM for 12-acetyl-11,12-dihydro-6H-dibenzo(b,f)(1,4)thiazocine (pH and temperature not specified in the publication) [Homo sapiens]; 0.001 mM for (2,4-dihydroxyphenyl)-phenylmethanone (pH 7.4, 37°C) [Homo sapiens]; 0.00281 mM for 12-acetyl-11,12-dihydro-2-(trifluoromethyl)-6H-dibenzo(b,f)(1,4)thiazocine (pH and temperature not specified in the publication) [Homo sapiens]; 0.00474 mM for 5-acetyl-5,6,11,12-tetrahydro-dibenzo(b,f)(1,4)diazocine (pH and temperature not specified in the publication) [Homo sapiens]; 0.00915 mM for 2,5-dioxo-3-(2-propyn-1-yl)-3-pyrrolidinecarboxylic acid 2,3,3-triphenyl-2-propen-1-yl-ester (pH and temperature not specified in the publication) [Homo sapiens]; 0.0107 mM for 4-methylbenzylidene camphor (pH 7.4, 37°C) [Homo sapiens]; 0.0181 mM for 2,2',4,4'-tetrahydroxybenzophenone (pH 7.4, 37°C) [Homo sapiens]; 0.033 mM for 3-benzylidene camphor (pH 7.4, 37°C) [Homo sapiens]
Source tissue: testis [Mus musculus, Rattus norvegicus]
pH optimum: 7.4 (assay at) [Mus musculus, Rattus norvegicus, Homo sapiens]
Temperature optimum: 37 °C (assay at) [Mus musculus, Rattus norvegicus, Homo sapiens]
Cloning: expressed in HEK-293 cells by transient transfection [Mus musculus, Rattus norvegicus, Homo sapiens]

Darvas, B.; Székács, A.; Fónagy, A.; Szécsi, M.; Tóth, I. Progesterone in Periplaneta americana and Neobellieria bullata adults from the procuticle phase until first progeny production (1997), Gen. Comp. Endocrinol., 107, 450-460.
Organisms: Periplaneta americana
Substrates and products: pregnenolone + NAD+ -> progesterone + NADH + H+
Specific activity: 0.0000000002255 µmol/min/mg (male, 24 hours old, 37°C, pH not specified in the publication); 0.0000000003795 µmol/min/mg (female, 24 hours old, 37°C, pH not specified in the publication); 0.000000000483 µmol/min/mg (female, 48 hours old, 37°C, pH not specified in the publication); 0.000000000499 µmol/min/mg (male, 48 hours old, 37°C, pH not specified in the publication); 0.000000001085 µmol/min/mg (female, 0 hours old, 37°C, pH not specified in the publication); 0.000000002165 µmol/min/mg (male, 0 hours old, 37°C, pH not specified in the publication)
Source tissue: digestive cell; malpighian tubule

Tóth, I.; Szécsi, M.; Julesz, J.; Faredin, I.; Behnke, B. In vitro inhibition of testicular delta 5-3 beta-hydroxysteroid dehydrogenase and prostatic 5 alpha-reductase activities in rats and humans by strogen forte extract (1996), Int. Urol. Nephrol., 28, 337-348.
Organisms: Homo sapiens, Rattus norvegicus, Rattus norvegicus Wistar
Substrates and products: dehydroepiandrosterone + NAD+ -> 4-androstene-3,17-dione + NADH + H+ [Homo sapiens, Rattus norvegicus, Rattus norvegicus Wistar]
Inhibitors (-): Strogen forte (standardized extract of the plant Sabalis serrulata, 0.212 mg/ml result in 50% enzyme inhibition) [Homo sapiens]; Strogen forte (standardized extract of the plant Sabalis serrulata, 0.4 mg/ml result in 50% enzyme inhibition) [Rattus norvegicus]
Source tissue: testis [Homo sapiens, Rattus norvegicus]
Application: medicine (inhibitor Strogen forte extract can be used for treatment of benign prostatic hyperplasia) [Homo sapiens]

Zhao, B.; Chu, Y.; Hardy, D.O.; Li, X.K.; Ge, R.S. Inhibition of 3beta- and 17beta-hydroxysteroid dehydrogenase activities in rat Leydig cells by perfluorooctane acid (2010), J. Steroid Biochem. Mol. Biol., 118, 13-17.
Organisms: Rattus norvegicus
Substrates and products: 4-androsten-3,17-dione + NADPH + H+ -> testosterone + NADP+; pregnenolone + NADP+ -> progesterone + NADPH + H+
Inhibitors (-): Perfluorooctanoic acid
Ki: 0.0153 mM for Perfluorooctanoic acid (testicular microsome, inhibition of 17beta-hydroxysteroid dehydrogenase, pH and temperature not specified in the publication); 0.0213 mM for Perfluorooctanoic acid (testicular microsome, pH and temperature not specified in the publication, inhibition of 3beta-hydroxysteroid dehydrogenase); 0.0586 mM for Perfluorooctanoic acid (intact Leydig cells, pH and temperature not specified in the publication, inhibition of 3beta-hydroxysteroid dehydrogenase); 0.181 mM for Perfluorooctanoic acid (intact Leydig cells, inhibition of 17beta-hydroxysteroid dehydrogenase, pH and temperature not specified in the publication)
IC50: 0.0177 mM for Perfluorooctanoic acid (testicular microsome, inhibition of 17beta-hydroxysteroid dehydrogenase, pH and temperature not specified in the publication); 0.0532 mM for Perfluorooctanoic acid (testicular microsome, pH and temperature not specified in the publication, inhibition of 3beta-hydroxysteroid dehydrogenase); 0.146 mM for Perfluorooctanoic acid (intact Leydig cells, pH and temperature not specified in the publication, inhibition of 3beta-hydroxysteroid dehydrogenase); 0.194 mM for Perfluorooctanoic acid (intact Leydig cells, inhibition of 17beta-hydroxysteroid dehydrogenase, pH and temperature not specified in the publication)
KM: 0.00067 mM for pregnenolone (pH and temperature not specified in the publication)
Source tissue: testis

De Catalfo, G.; De Alaniz, M.; Marra, C. Influence of commercial dietary oils on lipid composition and testosterone production in interstitial cells isolated from rat testis (2009), Lipids, 44, 345-357.
Organisms: Rattus norvegicus
Specific activity: activities of the two key enzymes for testosterone biosynthesis, 3-beta-HSD and 17-beta-HSD, are significantly affected by rats subjected to semi-synthetic diet. Both enzyme activities are significantly decreased in interstitial cell homogenates from rats fed with a soybean diet and a grape seed diet compared with the levels observed in the group fed a olive or coconut diet
Source tissue: interstitial cell; testis

Ernst, M.; de Padua, R.M.; Herl, V.; Mueller-Uri, F.; Kreis, W. Expression of 3beta-HSD and P5betaR, genes respectively coding for Delta5-3beta-hydroxysteroid dehydrogenase and progesterone 5beta-reductase, in leaves and cell cultures of Digitalis lanata EHRH (2010), Planta Med., 76, 923-927.
Organisms: Digitalis lanata, Digitalis lanata EHRH
Natural substrates and products: 5beta-pregnan-3,20-dione + NADPH + H+ -> 5beta-pregnane-3beta-ol-20-one + NADP+ [Digitalis lanata, Digitalis lanata EHRH]; pregnenolone + NADPH + H+ -> isoprogesterone + NADP+ [Digitalis lanata, Digitalis lanata EHRH]
Cofactors: NADPH [Digitalis lanata]
Function: physiological function (key enzyme in cardenolide biosynthesis) [Digitalis lanata]
Source tissue: cell suspension culture [Digitalis lanata]; K3OHD cell [Digitalis lanata]; leaf [Digitalis lanata]; the enzyme is also expressed in cardenolide-free tissues of cardenolide-containing plants [Digitalis lanata]
Cloning: gene 3bhsd, quantitative real-time PCR expression analysis [Digitalis lanata]

Tóth, I.; Szécsi, M.; Julesz, J.; Faredin I. Activity and inhibition of 3-beta-hydroxysteroid dehydrogenase/delta-5-4-isomerase in human skin (1997), Skin Pharmacol. Physiol., 10, 160-168.
Organisms: Homo sapiens
Substrates and products: dehydroepiandrosterone + NAD+ -> androstene-3,17-dione + NADH + H+
Inhibitors (-): 4-MA; cyproterone acetate; epostane
IC50: 0.00000145 mM for 4-MA (37°C, pH not specified in the publication); 0.0000062 mM for epostane (37°C, pH not specified in the publication); 0.00015 mM for cyproterone acetate (37°C, pH not specified in the publication)
KM: 0.00001 mM for dehydroepiandrosterone (37°C, pH not specified in the publication)
Specific activity: 0.00000000935 µmol/min/mg (female abdominal skin, mean value, n=4, 37°C, pH not specified in the publication); 0.0000000122 µmol/min/mg (male inguinal skin, mean value, n=8, 37°C, pH not specified in the publication); 0.0000000213 µmol/min/mg (female perineal skin, mean value, n=4, 37°C, pH not specified in the publication)
Source tissue: skin

Svegelj, M.B.; Stojan, J.; Rizner, T.L. The role of Ala231 and Trp227 in the substrate specificities of fungal 17beta-hydroxysteroid dehydrogenase and trihydroxynaphthalene reductase: Steroids versus smaller substrates (2012), J. Steroid Biochem. Mol. Biol., 129, 92-98.
Organisms: Curvularia lunata
Substrates and products: 4-estrene-17beta-ol-3-one + NADP+ <=> 4-estrene-3,17-dione + NADPH; 4-estrene-3,17-dione + NADPH <=> 4-estrene-17beta-ol-3-one + NADP+
Variants: A231Y (mutation abolishes and decreases by 14.6fold the initial rates for steroid oxidation and reduction, respectively. Residue A231 allows the correct accommodation and conversion of steroids)

Enzyme: EC 1.1.1.51: 3(or 17)beta-hydroxysteroid dehydrogenase.
Fink 2006, Names used: 17beta-HSD-3; 17beta-hydroxysteroid dehydrogenase type 3; the enzyme belongs to the short-chain alcohol dehydrogenase family
Degtyar 2005, Names used: 17beta-HSOR; 17beta-hydroxysteroid oxidoreductase
Ulrih 2006, Names used: 17 beta-hydroxysteroid dehydrogenase; 17beta-HSD; the enzyme is a member of the short-chain dehydrogenase/reductase, SDR, superfamily
Zhou 2005, Protein: Nile tilapia, tissue-specific isozymes 17beta-HSD1 and 17beta-HSD8
Zhou 2005, Names used: 17beta-hydroxysteroid dehydrogenase; cf. 1.1.1.62
Lukacik 2006, Protein: isozymes 17beta-HSD3 and 17beta-HSD5
Lukacik 2006, Names used: 17beta-HSD3; 17beta-HSD5
Chapman 2005, Protein: female (C3H/HeJ × 129/J)F1 (C31) hybrid mice
Chapman 2005, Names used: 3 beta-hydroxysteroid dehydrogenase; HSD
Aizawa 2007, Names used: 17beta-HSD; 3beta-HSD
Arukwe 2008, Protein: hsd3b2 (Q7ZZC3)
Arukwe 2008, Names used: 3beta-HSD; 3beta-hydroxysteroid dehydrogenase
Prisco 2008, Names used: 17beta-HSD
Chen 2007, Names used: 3beta-hydroxysteroid dehydrogenase; 3betaHSD
Herl 2007, Protein: 3bhsd (Q93Y47)
Herl 2007, Names used: 3betaHSD; DELTA5-3beta-hydroxysteroid dehydrogenase; pQ3 beta HSD
Parthasarathy 2008, Names used: 17beta-HSD; 3beta-HSD
Hunter 2008, Names used: 3beta-HSD/isomerase [Aspergillus tamarii]; 3beta-hydroxy-steroid dehydrogenase/DELTA5-DELTA4 isomerase [Aspergillus tamarii]
Higo 2009, Names used: 17beta-HSD (type 1); 17beta-HSD (type 3); 17beta-hydroxysteroid dehydrogenase; 3beta-HSD (type 1); 3beta-hydroxysteroid dehydrogenase
Bruzzone 2010, Names used: 3beta-HSD; 3beta-hydroxysteroid dehydrogenase/isomerase
Senthilkumaran 2009, Protein: B9UN12, B9UN14
Senthilkumaran 2009, Names used: 3beta-HSD type-I (isoform); 3beta-HSD type-II (isoform); 3beta-hydroxysteroid dehydrogenase/isomerase
Chura 2009, Names used: 3beta-HSD; 3beta-hydroxysteroid dehydrogenase
Nashev 2010, Protein: HSD17B3 (P37058) [Homo sapiens]
Nashev 2010, Names used: 17beta-HSD3 [Mus musculus, Rattus norvegicus, Homo sapiens]; 17beta-hydroxysteroid dehydrogenase type 3 [Mus musculus, Rattus norvegicus, Homo sapiens]
Darvas 1997, Names used: 3beta-HSD/isomerase
Tóth 1996, Names used: DELTA5-3beta-HSD [Homo sapiens, Rattus norvegicus]
Zhao 2010, Names used: 17beta-hydroxysteroid dehydrogenase; 3beta-hydroxysteroid dehydrogenase
De Catalfo 2009, Names used: 17-beta-HSD; 3-beta HSD
Ernst 2010, Protein: 3bhsd (Q93Y47) [Digitalis lanata]
Ernst 2010, Names used: 3beta-HSD [Digitalis lanata]; 3beta-hydroxysteroid dehydrogenase [Digitalis lanata]
Tóth 1997, Names used: 3beta-hydroxysteroid dehydrogenase/DELTA5-4-isomerase; DELTA5-3beta-hydroxysteroid dehydrogenase